A biochemical reaction

## Equation
ATP + Biotin + Apo-[acetyl-CoA:carbon-dioxide ligase (ADP-forming)] <=> AMP + Diphosphate + [Acetyl-CoA:carbon-dioxide ligase (ADP-forming)]

## Compounds
* ATP (C00002, C10H16N5O13P3)
* Diphosphate (C00013, H4P2O7)
* AMP (C00020, C10H14N5O7P)
* Biotin (C00120, C10H16N2O3S)
* [Acetyl-CoA:carbon-dioxide ligase (ADP-forming)] (C04681, C17H27N5O4SR2)
* Apo-[acetyl-CoA:carbon-dioxide ligase (ADP-forming)] (C04735, C7H13N3O2R2)

## Substrate-product pairs
* Biotin / [Acetyl-CoA:carbon-dioxide ligase (ADP-forming)] (RC00090)
* [Acetyl-CoA:carbon-dioxide ligase (ADP-forming)] / Apo-[acetyl-CoA:carbon-dioxide ligase (ADP-forming)] (RC00096)

This reaction is biotin:apo-[acetyl-CoA:carbondioxide ligase (ADP-forming)] ligase (AMP-forming).
KEGG reaction R04562

## Enzymes
* biotin---[biotin carboxyl-carrier protein] ligase (EC 6.3.4.15)

## Comment
* two-step reaction (see R01074+R05145)
* R05145 and R01074 are general reactions

## Cross-references
* RHEA: 11759
